Activation, Nicotinic acetylcholine receptor leads to Desensitization, Nicotinic acetylcholine receptor
Key event relationship 658, AOP-Wiki
Upstream event: Activation, Nicotinic acetylcholine receptor
Downstream event: Desensitization, Nicotinic acetylcholine receptor

Part of:
- Nicotinic acetylcholine receptor activation contributes to abnormal foraging and leads to colony loss/failure via abnormal role change within caste (AOP 88)
- Nicotinic acetylcholine receptor activation followed by desensitization contributes to abnormal foraging and directly leads to colony loss/failure (AOP 89)
- Nicotinic acetylcholine receptor activation contributes to abnormal roll change within the worker bee caste leading to colony loss/failure 2 (AOP 90)

Biological plausibility:
Text from LaLone et al. (2017) Weight of evidence evaluation of a network of adverse outcome pathways linking activaiton of the nicotinic acetylcholine receptor in honey bees to colony death. Science of the Total Environment 584-585, 751-775:
"The first draft of the honey bee genome became available through
the efforts of the Honey Bee Genome Sequencing Consortium (2006),
and has provided valuable insights on evolution and comparisons between
species. The honey bee has 11 genes that encode nAChR subunits
- nineα and two β subunits (Jones et al., 2006), consistentwith the condensed
number of genes seen in other insects compared to vertebrates
(Tomizawa and Casida, 2001). The primary location of insect nAChRs is
the brain. In honey bees, nAChRs have been identified in Kenyon cells
located onmushroombodies and antennal lobes, both involved in olfactory
learning (Deglise et al., 2002; Dupuis et al., 2011).

Empirical evidence:
Text from LaLone et al. (2017) Weight of evidence evaluation of a network of adverse outcome pathways linking activaiton of the nicotinic acetylcholine receptor in honey bees to colony death. Science of the Total Environment 584-585, 751-775:
"It has been demonstrated in various models that nAChR agonism
does indeed lead to desensitization. For example, upon exposure of
human α7 nAChR expressed in African clawed frog (Xenopus laevis) oocytes
to classical nAChR agonists, including nicotine, Briggs and
McKenna (1998) showed that even weak or low concentrations of an
agonist could act asmore potent inhibitors than activators of the receptor
through desensitization. Further, in another examplemeasuring current
across the neuron and activity of the natural nAChR ligand and ACh
neurotransmitter, Zwart et al. (1994) demonstrated that six nAChR agonists
induced nAChR-mediated inward ionic current, and that their
continued presence significantly blocked ACh-induced inward current
in whole-cell voltage-clamped African locust (Locusta migratoria) thoracic
ganglion neurons. In that study, it was shown that concentrations
of 0.1 μM and 10 μM imidacloprid induced ACh-inward current with
peak amplitudes of 4% and 30%, respectively (Zwart et al., 1994). Continued
exposure to 0.1 μMimidacloprid led to desensitization that reduced
the amplitude of 1 mM ACh-induced inward current by 73%; whereas,
continued exposure to 10 μM imidacloprid completely blocked inward
current indicting that the potency to block the ACh-induced ion current
was greater than the potency to induce inward current (Zwart et al.,
1994).
Specific evidence of desensitization exists in honey bees as well. Exposure
of cultured Kenyon cells from honey bee brains to imidacloprid
yielded partial nAChR agonist activity, eliciting 36% of the ACh-induced
current and causing desensitization of the receptor after prolonged
(16 s) exposure (Deglise et al., 2002). Further, when 10−5 M
imidacloprid was co-applied with ACh, the mean amplitude of ACh-induced
currents was significantly lowered (64%) compared to ACh coapplication
with saline, thereby providing evidence that imidacloprid
antagonized the ACh-induced receptor activation by out-competing
ACh for the same binding site (Deglise et al., 2002). Interestingly, an antagonist
of the nAChR (mecamylamine) demonstrated similar properties,
likely affecting neurotransmission, in that direct injection into the
brain hemolymph of honey bee was shown to not only impair olfactory
learning but, in patch-clamp experiments with cultured Kenyon cells,
completely block the ACh-induced current (Lozano et al., 1996;
Wüstenberg and Grünewald, 2004).
Recovery from desensitization depends on the availability of phosphorylation
sites on the nAChR subunits and the number of
phosphotyrosine residues. Mutation of key PKC phosphorylation sites
on the rat α4 nAChR subunit expressed in Xenopus oocytes resulted in
impaired recovery from deep desensitization (Fenster et al., 1999).
Further inhibition of PKC or knockout of PKC in a mouse model
(Prkce−/−) also led to impaired recovery from desensitization (Lee
et al., 2015a). Phosphorylation sites on nAChR subunits as well as PKC
isozymes continue to be identified. Cross species differences in those
sites may contribute to the differences in sensitivity to various
chemicals that act on the nAChR (Hug and Sarre, 1993). Demonstration
that perturbation to PKC can impact recovery fromdesensitization is an
important piece of evidence, describing a potential feedback loop
linking the downstreamKE of altered Ca2+-calmodulin activated signal
transduction back to desensitization (see Fig. 2; step 6). Kinases phosphorylate
nAChR subunits, indicating that disruption of downstream
signaling could further impact nAChR desensitization status."

Uncertainties and inconsistencies:
Text from LaLone et al. (2017) Weight of evidence evaluation of a network of adverse outcome pathways linking activaiton of the nicotinic acetylcholine receptor in honey bees to colony death. Science of the Total Environment 584-585, 751-775:
Desensitizationis a well-studied biological function that occurs upon activation of ligand-
gated ion channels, such as the nAChR, with prolonged or repeated
exposure to variable concentrations (typically low) of agonist; thus,
biological plausibility of activation leading to desensitization is quite
strong.However, there are relatively significant uncertainties associated
with desensitization of the insect neuronal nAChR, due to incomplete
characterization of the subunit combinations that make-up the nAChR
in neurons of the honey bee (or other invertebrates), which may affect
both chemical binding affinity and available phosphorylation sites involved
in recovery from the desensitized state (Hopfield et al., 1988;
Thany et al., 2007). Although progress has been made in characterizing
the composition of the nAChR subunits, most recombinant hybrid
nAChRs evaluated consist of a combination of both insect and vertebrate
subunits (Ihara et al., 2007). Therefore, the composition and activity of
insect subunits alone have not been elucidated nor evaluated. Further,
concentrations and durations of agonist exposure that would lead to a
prolonged desensitized state of the receptor, effectively inactivating it,
are uncertain. Research focused on characterization of insect nAChR,
with evaluation of temporal and dosimetric concordancewould provide
greater understanding of the mechanism through which activation of
the nAChR can lead to desensitization and subsequent downstream
events.

References:
LaLone, C.A., Villeneuve, D.L., Wu-Smart, J., Milsk, R.Y., Sappington, K., Garber, K.V., Housenger, J. and Ankley, G.T., 2017. Weight of evidence evaluation of a network of adverse outcome pathways linking activation of the nicotinic acetylcholine receptor in honey bees to colony death. STOTEN. 584-585, 751-775.
Honey Bee Genome Sequencing Consortium, 2006. Insights into social insects from the
genome of the honeybee Apis mellifera. Nature 443 (7114), 931.
Jones, A.K., Raymond-Delpech, V., Thany, S.H., Gauthier, M., Sattelle, D.B., 2006. The nicotinic
acetylcholine receptor gene family of the honey bee, Apis mellifera. Genome Res.
16 (11), 1422–1430.
Tomizawa, M., Casida, J.E., 2001. Structure and diversity of insect nicotinic acetylcholine
receptors. Pest Manag. Sci. 57 (10), 914–922.
Deglise, P., Grunewald, B., Gauthier, M., 2002. The insecticide imidacloprid is a partial agonist
of the nicotinic receptor of honeybee Kenyon cells. Neurosci. Lett. 321 (1–2),
13–16.
Dupuis, J.P., Gauthier, M., Raymond-Delpech, V., 2011. Expression patterns of nicotinic
subunits alpha2, alpha7, alpha8, and beta1 affect the kinetics and pharmacology of
ACh-induced currents in adult bee olfactory neuropiles. J. Neurophysiol. 106 (4),
1604–1613.
Briggs, C.A., McKenna, D.G., 1998. Activation and inhibition of the human alpha7 nicotinic
acetylcholine receptor by agonists. Neuropharmacology 37 (9), 1095–1102.
Zwart, R., Oortgiesen, M., Vijverberg, H.P., 1994. Nitromethylene heterocycles: selective
agonists of nicotinic receptors in locust neurons compared to mouse N1E-115 and
BC3H1 cells. Pestic. Biochem. Physiol. 48, 202–213.
Lozano, V.C., Bonnard, E., Gauthier, M., Richard, D., 1996.Mecamylamine-induced impairment
of acquisition and retrieval of olfactory conditioning in the honeybee. Behav.
Brain Res. 81 (1–2), 215–222.
Wüstenberg, D.G., Grünewald, B., 2004. Pharmacology of the neuronal nicotinic acetylcholine
receptor of cultured Kenyon cells of the honeybee, Apis mellifera. J. Comp.
Physiol. A. 190 (10), 807–821.
Fenster, C.P., Beckman, M.L., Parker, J.C., Sheffield, E.B., Whitworkth, T.L., Quick, M.W.,
Lester, R.A., 1999. Regulation of alpha4beta2 nicotinic receptor desensitization by calcium
and protein kinase C. Mol. Pharmacol. 55 (3), 432–443.
Lee, A.M., Wu, D.F., Dadgar, J., Wang, D., McMahon, T., Messing, R.O., 2015a. PKCε phosphorylates
α4β2 nicotinic ACh receptors and promotes recovery from desensitization.
Br. J. Pharmacol. 172 (17), 4430–4441.
Hug, H., Sarre, T.F., 1993. Protein kinase C isoenzymes: divergence in signal transduction?
Biochem. J. 291, 329–343.
Hopfield, J.F., Tank, D.W., Greengard, P., Huganir, R.L., 1988. Functional modulation of the
nicotinic acetylcholine receptor by tyrosine phosphorylation. Nature 336 (6200),
677–680.
Thany, S.H., Lenaers, G., Raymond-Delpech, V., Sattelle, D.B., Lapied, B., 2007. Exploring the
pharmacological properties of insect nicotinic acetylcholine receptors. Trends
Pharmacol. Sci. 28 (1), 14–22.
Ihara, M., Shimomura, M., Ishida, C., Nishiwaki, H., Akamatsu, M., Sattelle, D.B., Matsuda,
K., 2007. A hypothesis to account for the selective and diverse actions of
neonicotinoid insecticides at their molecular targets, nicotinic acetylcholine receptors:
catch and release in hydrogen bond networks. Invertebr. Neurosci. 7 (1), 47–51.